# Adhesion by CADM
Organism: Homo sapiens
Source: CellPhoneDB v5

Ligand -> receptor pairs (+ joins subunits):
1. CADM3 -> CADM4 (adhesion-adhesion)
2. CADM3 -> CADM1 (adhesion-adhesion)
3. CADM3 -> EPB41L1 (adhesion-adhesion)
4. CADM3 -> NECTIN3 (adhesion-adhesion)
5. CADM1 -> CADM1 (adhesion-adhesion; PMID 24503895)
6. CADM1 -> NECTIN3 (adhesion-adhesion)

Ligand-side genes: CADM1 (Cell adhesion molecule 1); CADM3 (Cell adhesion molecule 3)
Receptor genes: CADM1 (Cell adhesion molecule 1); CADM4 (Cell adhesion molecule 4); EPB41L1 (Band 4.1-like protein 1); NECTIN3 (Nectin-3)